Category: ligand
Organism: Homo sapiens
Source: Baccin2019, mainclass

Members (570):
1. 2, A0A087WWS6, A0A0A0MR89, A0A0C4DG17, AANAT, ABCA1, ACE, ADAM17, ADAM2, ADCY1, ADCYAP1, ADIPOQ, ADM, ADM2, ADRA2A, ADRA2B, AGRP, AGTR1, AGTR2, ALCAM, ANGPT1, ANGPT2, ANXA1, APLN, APOB, APOD, APOE, AREG, ARF1, ARTN, ASIP, AVP, B4DFI2, B4DXG7, BDNF, BGN, BMP10, BMP15, BMP2, BMP4, BMP5, BMP6, BMP7, BTC, C1QA, C1QTNF1, C1QTNF5, C3, C3W5P5, C4A
2. C4B, C4BPA, C5, C9JV77, CADM1, CADM3, CALCA, CALCB, CALR, CCK, CCL1, CCL11, CCL13, CCL19, CCL2, CCL20, CCL21, CCL22, CCL23, CCL24, CCL25, CCL28, CCL3, CCL3L1, CCL4, CCL4L1, CCL7, CCL8, CCN1, CCN2, CCN3, CD2, CD209, CD22, CD226, CD244, CD27, CD274, CD28, CD34, CD38, CD40LG, CD48, CD5L, CD6, CD70, CD72, CD80, CD81, CD86
3. CD9, CD96, CDH11, CDH13, CDH15, CDH2, CDH5, CGA, CHRM1, CHRM3, CLCF1, CLDN11, CLEC4M, CNTF, CNTN1, CNTN2, CNTNAP1, COL11A1, COL1A1, COL1A2, COL2A1, COL3A1, COL4A1, COL4A2, COL4A3, COL4A4, COL5A1, COL5A2, COLQ, CORT, CRH, CRIPTO, CRP, CRTAM, CSF1, CSF2, CSF3, CTF1, CTHRC1, CXADR, CXCL1, CXCL10, CXCL12, CXCL13, CXCL16, CXCL2, CXCL3, CXCL5, CXCL6, CXCL9
4. DAG1, DCBLD2, DCHS1, DCN, DEFB1, DEFB103B, DEFB4A, DHH, DKK1, DKK2, DLK2, DLL1, DLL4, DRD2, E7END6, EBI3, EDA, EDIL3, EDN1, EDN2, EDN3, EFEMP1, EFEMP2, EFNA1, EFNA2, EFNA3, EFNA4, EFNA5, EFNB1, EFNB2, EFNB3, EGF, EGFR, EPCAM, EPGN, EPHA1, EPHA2, EPHA4, EPHA7, EPHA8, EPHB1, EPHB2, EPHB3, EPHB4, EPO, ERBB2, ERBB3, ERBB4, EREG, ESAM
5. F11, F11R, F12, F2, F8, F8WCM8, FASLG, FAT4, FBN1, FGA, FGF1, FGF17, FGF18, FGF19, FGF2, FGF23, FGF4, FGF5, FGF6, FGF7, FGF9, FGG, FN1, FPR1, FPR2, FSHB, GAL, GALP, GAS6, GAST, GCG, GDF11, GDF2, GDF5, GDF6, GDF7, GDF9, GDNF, GHRH, GHRL, GIP, GJA1, GJA4, GJB1, GJC1, GJC2, GJC3, GNAI2, GNAS, GNB3
6. GNRH1, GPC3, GPHA2, GPI, GREM1, GRM1, GRM5, GRP, GUCA2A, GUCA2B, GZMB, H3BSR6, HAS2, HBEGF, HCRT, HGF, HLA-A, HLA-B, HLA-C, HLA-E, HLA-G, HMMR, HRAS, HSP90AA1, HTR2C, I3NI19, IAPP, IBSP, ICAM1, ICAM4, ICOS, ICOSLG, IFNA10, IFNA13, IFNA14, IFNA16, IFNA17, IFNA2, IFNA21, IFNA4, IFNA5, IFNA6, IFNA7, IFNA8, IFNB1, IFNG, IFNL1, IFNL2, IFNL3, IGF1
7. IGF2, IGFBP4, IHH, IL10, IL11, IL12A, IL12B, IL13, IL15, IL16, IL17A, IL17B, IL17F, IL18, IL19, IL1A, IL1B, IL1F10, IL1RN, IL2, IL20, IL21, IL22, IL23A, IL25, IL27, IL31, IL33, IL34, IL4, IL5, IL6, IL7, IL9, INHA, INHBA, INHBB, INHBC, INS, INSL5, JAG1, JAG2, JAM2, JAM3, JAML, JMJD6, KDR, KISS1, KITLG, KLRD1
8. KNG1, LAMA1, LAMA2, LAMA5, LAMB2, LEFTY1, LEFTY2, LEP, LIF, LIN7C, LINGO1, LIPH, LPL, LRRC4, LRRC4B, LTA, LTB, LTBR, LTF, M0R343, MAG, MBL2, MCAM, MDK, MEPE, MFGE8, MIA, MMP12, MMP2, MMP9, MSTN, MTNR1A, MYOC, NDP, NECTIN2, NECTIN3, NEGR1, NEO1, NGF, NID1, NID2, NLGN1, NLGN2, NMS, NMU, NODAL, NOTCH1, NOTCH2, NOTCH3, NOTCH4
9. NPFF, NPNT, NPPA, NPPB, NPPC, NPS, NPVF, NPY, NRG3, NRG4, NRP2, NRTN, NRXN1, NRXN2, NTF3, NTF4, NTN1, NTN4, NTNG2, NTS, NXPH1, NXPH2, NXPH3, OPRD1, OSM, OSTN, OXT, PCSK9, PDGFA, PDGFC, PDGFD, PECAM1, PENK, PF4, PF4V1, PGF, PIP, PLA2G10, PLAU, PLG, PLXNA1, PLXNA2, PLXNA4, PLXNB1, PLXNB2, PLXNC1, PLXND1, PMCH, PNOC, POMC
10. PON2, PPY, PRND, PROK1, PROK2, PROS1, PSAP, PTDSS1, PTGS2, PTH, PTH2, PTN, PTPRC, PTPRF, PTPRK, QRFP, RELN, REN, RGMA, RGMB, RHAG, RLN3, RPH3A, RSPO2, RSPO3, RSPO4, RTN4, RTN4R, SAA1, SCARB1, SCGB1A1, SCGB3A1, SCGB3A2, SCT, SDC4, SELL, SELP, SEMA3A, SEMA3C, SEMA3D, SEMA3E, SEMA3F, SEMA3G, SEMA4A, SEMA4B, SEMA4D, SEMA4F, SEMA4G, SEMA6A, SEMA6D
11. SEMA7A, SERPINC1, SERPING1, SFRP1, SHANK1, SHBG, SHH, SLIT1, SLPI, SOST, SPINK1, SST, SSTR2, TAC1, TAC3, TAC4, TF, TFPI, TG, TGFA, TGFB1, TGFB2, TGM2, THBS2, TIMP1, TIMP3, TLR9, TNC, TNF, TNFRSF10A, TNFRSF10B, TNFRSF11B, TNFRSF18, TNFRSF8, TNFRSF9, TNFSF10, TNFSF11, TNFSF12, TNFSF13B, TNFSF14, TNFSF18, TNFSF4, TNFSF8, TNFSF9, TRAF2, TREM2, TRH, TSHR, TSLP, TYROBP
12. UCN, UCN2, UCN3, UTS2, UTS2B, VEGFB, VEGFC, VTN, WNT1, WNT11, WNT2, WNT3, WNT3A, WNT4, WNT5A, WNT7A, WNT7B, XCL1, XCL2, ZP3